Reaction: kinetensin + 2 H2O = L-leucine + 2 H(+) + Kinetensin 1-3 + D-Arginyl-L-histidyl-D-prolyl-D-tyrosyl-L-phenylalanine
Mass and charge balanced.
Compounds:
- kinetensin (MNXM1105076; chebi:147364), C56H87N17O11, charge 2, SMILES CC[C@H](C)[C@H]([NH3+])C(=O)N[C@@H](C)C(=O)N[C@@H](CCCNC(N)=[NH2+])C(=O)N[C@@H](CCCNC(N)=[NH2+])C(=O)N[C@@H](CC1=CN=CN1)C(=O)N1CCC[C@H]1C(=O)N[C@@H](CC1=CC=C(O)C=C1)C(=O)N[C@@H](CC1=CC=CC=C1)C(=O)N[C@@H](CC(C)C)C(=O)[O-]
- H2O (WATER; mnx:WATER), H2O, charge 0, SMILES [H]O[H]
- L-leucine (MNXM1106761; chebi:57427), C6H13NO2, charge 0, SMILES CC(C)C[C@H]([NH3+])C(=O)[O-]
- H(+) (MNXM1; mnx:PROTON), H, charge 1, SMILES [H+]
- Kinetensin 1-3 (MNXM744507; chebi:174809), C15H30N6O4, charge 0, SMILES CC[C@H](C)[C@H](N)C(=O)N[C@@H](C)C(=O)N[C@H](CCCN=C(N)N)C(=O)O
- D-Arginyl-L-histidyl-D-prolyl-D-tyrosyl-L-phenylalanine (MNXM744508; chebi:177829), C35H46N10O7, charge 0, SMILES NC(N)=NCCC[C@@H](N)C(=O)N[C@@H](CC1=CN=CN1)C(=O)N1CCC[C@@H]1C(=O)N[C@H](CC1=CC=C(O)C=C1)C(=O)N[C@@H](CC1=CC=CC=C1)C(=O)O

The same reaction in each source database:
- BiGG: L-Leucine + Kinetensin 1-3 + Kinetensin 4-8 = 2 H2O H2O + Kinetensin; Ile-Ala-Arg-Arg-His-Pro-Tyr-Phe-Leu
- VMH: 2 Water + kinetensin => L-leucine + kinetensin 1-3 + kinetensin 4-8

Names: Tryptase

Source identifiers: BiGG RE2304E, VMH RE2304E
MetaNetX MNXR162467
